MNXR196335: UDP-alpha-D-xylose:pelargonidin-3-O-beta-D-glucoside 2'''-O-xylosyltransferase

Reaction: UDP (MNXM1102128) + pelargonidin 3-O-beta-D-sambubioside (MNXM1368842) = UDP-alpha-D-xylose (MNXM1363954) + pelargonidin 3-O-beta-D-glucoside (MNXM1368463)
Mass and charge balanced.
EC numbers: 2.4.2.51 (anthocyanidin 3-O-glucoside 2'''-O-xylosyltransferase)

The same reaction in each source database:
- KEGG R10290 (UDP-alpha-D-xylose:pelargonidin-3-O-beta-D-glucoside 2'''-O-xylosyltransferase): Pelargonidin 3-O-glucoside + UDP-D-xylose <=> Pelargonidin 3-O-beta-D-sambubioside + UDP
- MetaCyc RXN-16777 (pelargonidin 3-O-glucoside 2''-Oxylosylltransferase): pelargonidin-3-O-beta-D-glucoside + UDP-alpha-D-xylose => pelargonidin 3-O-beta-D-sambubioside + UDP + 2 H+
